Organism: Homo sapiens

Regulation collected from pathway and interaction resources:
MDM2 (E3 ubiquitin-protein ligase Mdm2) activates [this gene product] [SIGNOR; PMID 28099510]
E2F4 (Transcription factor E2F4) regulates transcription of [this gene product] [HTRIdb; PMID 17531812]
Ubiquitination at Lys159 by MDM2 [SIGNOR; PMID 28099510]
Binding partners, no direction known: AIPL1 [BioGRID, HINT, HPRD, Lit-BM-17; PMID 15180275, 22347407, 12374762, 15081406]; NEDD8 [HINT, HPRD, Lit-BM-17, SPIKE; PMID 11259415, 11585840, 12816948, 16877356, 17549501, 20101219, 34642328, 16503656]; PSMD4 [HINT, HPRD, Lit-BM-17; PMID 11585840, 16171779, 22434192]; SNCAIP [BioGRID, HINT, Lit-BM-17; PMID 16877356, 17549501]; TERF1 [IntAct, Lit-BM-17; PMID 27214791]; UBD [HINT, HPRD, Lit-BM-17; PMID 14757770, 16707496, 22434192, 33961781]; VCP [HINT, LMPID; PMID 24019527, 24100225]

Intercellular roles and location: intracellular

Target: NUB1
Identifier: Q9Y5A7
Protein name: NEDD8 ultimate buster 1